MNXR176672: RXN-13349.c

Reaction: hn + a retinochrome = a metaretinochrome
Not balanced or not checked.

The same reaction in each source database:
- ModelSEED rxn23609 (RXN-13349.c): hn + Retinochromes = Metaretinochromes
